# References for The Pyridyl-linked Hetero Hydrazone - H+/Cl- Symporter (PHH-HCS) Family (TC 2.B.131)

Mondal, A., M. Siwach, M. Ahmad, S.K. Radhakrishnan, and P. Talukdar. (2024). Pyridyl-Linked Hetero Hydrazones: Transmembrane H/Cl Symporters with Efficient Antibacterial Activity. ACS Infect Dis 10: 371-376.